Organism: Homo sapiens

Complexes listed under this subunit:
- [this subunit] x6 [PDB; PDB:5una]
- LARP7, [this subunit] [PDB; PDB:7slq, PDB:7slp]

Subunit: MEPCE